Reaction: pentanoyl phosphate + ADP = pentanoate + ATP
Mass and charge balanced.
Compounds:
- pentanoyl phosphate (MNXM1132480; metacycM:CPD-23649), C5H9O5P, charge -2, SMILES CCCCC(=O)OP(=O)([O-])[O-]
- ADP (MNXM40333; chebi:456216), C10H12N5O10P2, charge -3, SMILES NC1=NC=NC2=C1N=CN2[C@@H]1O[C@H](COP(=O)([O-])OP(=O)([O-])[O-])[C@@H](O)[C@H]1O
- pentanoate (MNXM3382; chebi:31011), C5H9O2, charge -1, SMILES CCCCC(=O)[O-]
- ATP (MNXM3; chebi:30616), C10H12N5O13P3, charge -4, SMILES NC1=NC=NC2=C1N=CN2[C@@H]1O[C@H](COP(=O)([O-])OP(=O)([O-])OP(=O)([O-])[O-])[C@@H](O)[C@H]1O

The same reaction in each source database:
- MetaCyc: pentanoate + ATP <=> ADP + pentanoyl phosphate

Names: branched-chain-fatty-acid kinase; butyrate kinase
EC numbers: 2.7.2.14 (branched-chain-fatty-acid kinase); 2.7.2.7 (butyrate kinase)
Source identifiers: MetaCyc RXN-21792
MetaNetX MNXR193419
